MNXR203360: reaction in the MetaNetX namespace

Reaction: D-galactose + an N-acyl-sphingoid base = a beta-D-Gal-(1<->1')-ceramide + H2O
Mass and charge balanced.

The same reaction in each source database:
- Rhea 81443: a beta-D-Gal-(1<->1')-ceramide + H2O = an N-acyl-sphingoid base + D-galactose
